palmitoleate (Homo sapiens): relations recorded in Recon X
Pathway Commons derived these pairs by rule from the database's reactions. Any PMIDs belong to those reactions, and may not test the pair.

palmitoleate is produced from adenosine 5'-monophosphate [PMID 8584017, 9784915, 10479480]; palmitoleoyl-CoA(4-) [PMID 8584017, 9784915, 10479480].
palmitoleate is used to produce (E)-hexadec-2-enoyl-CoA(4-) [PMID 8584017]; adenosine 5'-monophosphate [PMID 8584017, 9784915, 10479480]; palmitoleoyl-CoA(4-) [PMID 8584017, 9784915, 10479480].
palmitoleate reacts with coenzyme A(4-) [PMID 8584017, 9784915, 10479480]; holo-[acyl-carrier protein] [PMID 9159116].